Pathway figure: Acetic acid biosynthesis pathway in plants
Paper: The modulation of acetic acid pathway genes in Arabidopsis improves survival under drought stress. Sultana Rasheed, et al. Sci Rep. 2018;8:7831. PMC5959891, F1
Possible Homo sapiens genes, matched automatically to the figure's text: ADHFE1, ACSL6, SLC27A2, ADH4, ADH5, ADH6, ADH7, ADH1A, ACSL1, ACSL3, ADH1B, ADH1C, ACSL5, ACSL4

Caption: The acetic acid biosynthesis pathway in plants. Pyruvate is converted to acetaldehyde by PDC1 and the resultant acetaldehyde is converted to acetic acid by ALDH2B7. Acetaldehyde may also be converted to ethanol and vice versa. According to Rasheed et al. (2016a), genes shown in red were up-regulated in response to drought stress, while the genes shown in blue were down-regulated. *The expression of only the mitochondrial PDH-E1 alpha (AT1G01090) and beta (AT1G30120) subunits decreased significantly in response to drought stress.
